Relations of Homo sapiens MRGPRE in Comparative Toxicogenomics Database, through Pathway Commons
Gene-to-gene relations here were derived automatically, often by joining two papers through a shared chemical. They need not mean that one gene acts on the other.

MRGPRE is affected by CGP 52608 [PMID 28238834]; N(alpha)-methyl-L-tryptophan [PMID 31054353]; benzo[a]pyrene [PMID 27901495]; silicon dioxide [PMID 25895662]; tebuconazole [PMID 30458266].
MRGPRE is in a complex with RORA.